Complex: Myod1-Tcf3 complex
Species: Mus musculus
Database: CORUM
Functions: DNA binding; skeletal muscle tissue development
Purification: fluorescence polarization spectroscopy
Reference: PMID 9184158

Subunits (2):
- Myod1 (myogenic differentiation 1): Myoblast determination protein 1
- Tcf3 (transcription factor 3): Transcription factor E2-alpha
